Ligand: Spermidine
Organism: Mus musculus

Receptors in cell-cell communication lists:
- Kcnj4 (Inward rectifier potassium channel 4): listed by MEBOCOST; metabolite channel